Organism: Vibrio cholerae serotype O1 (strain M66-2)

Sub-pathway: UMP from uracil
Step 1 of 1: Uracil phosphoribosyltransferase, gene upp (VCM66_2148), UniProt C3LPM9, EC 2.4.2.9
  UMP + diphosphate = 5-phospho-alpha-D-ribose 1-diphosphate + uracil [RHEA:13017]
  Cofactors: Mg(2+)
  Regulation: Allosterically activated by GTP.
  Evidence for the pathway: by sequence model

Pathway: UMP biosynthesis via salvage pathway (pyrimidine metabolism) in Vibrio cholerae serotype O1 (strain M66-2).
